12 reactions in ModelSEED biochemistry, ordered through shared intermediates.

1. O2 + 3,5-Dichlorocatechol => 2 H+ + 2,4-Dichloro-cis,cis-muconate
  R05407, rxn03707; EC 1.13.11.-
2. H+ + 2,4-Dichloro-cis,cis-muconate => 3,5-Dichloro-2,5-dihydro-2-oxofuran-5-acetate
  2,4-Dichloro-2,5-dihydro-5-oxofuran-2-acetate lyase (decyclizing), rxn03018; EC 5.5.1.11
3. 3,5-Dichloro-2,5-dihydro-2-oxofuran-5-acetate <=> H+ + Cl- + trans-2-Chlorodienelactone
  unnamed reaction, rxn46341
4. Cl- + trans-2-Chlorodienelactone => 2,4-Dichloro-cis,cis-muconate
  R05393, rxn03694; EC 5.5.1.11
5. NAD-P-OR-NOP + 5-chloro-3-oxoadipate <=> H+ + 2-Chloromaleylacetate + NADH-P-OR-NOP
  unnamed reaction, rxn42998
6. H+ + 2-Chloromaleylacetate => H2O + cis-2-Chlorodienelactone
  R05511, rxn03801; EC 3.1.1.45
7. cis-2-Chlorodienelactone <=> trans-2-Chlorodienelactone
  cis-2-Chloro-4-carboxymethylenebut-2-en-1,4-olide cis-trans-isomerase, rxn03142; EC 5.2.1.10; dG'0 0.0 +/- 0.0 kcal/mol (eQuilibrator)
8. 5-chloro-3-oxoadipate <=> H+ + Cl- + Maleylacetate
  unnamed reaction, rxn44247
9. NADH + H+ + Maleylacetate => NAD + 3-Oxoadipate
  3-oxoadipate:NAD+ oxidoreductase, rxn02141; EC 1.3.1.32; dG'0 -15.5 +/- 0.4 kcal/mol (eQuilibrator)
10. 3-Oxoadipate + NAD-P-OR-NOP <=> H+ + Maleylacetate + NADH-P-OR-NOP
  maleylacetate reductase, rxn20159; EC 1.3.1.32
11. NADPH + H+ + Maleylacetate => NADP + 3-Oxoadipate
  3-oxoadipate:NADP+ oxidoreductase, rxn02142; EC 1.3.1.32; dG'0 -15.5 +/- 0.4 kcal/mol (eQuilibrator)
12. NADH + 2-Chloromaleylacetate <=> NAD + Cl- + Maleylacetate
  R05355, rxn06904; EC 1.3.1.32

Name of this MetaCyc pathway: 3,5-dichlorocatechol degradation
Classes: Chlorocatechol Degradation; Chloroaromatic Compound Degradation; Chlorinated Compound Degradation; Aromatic Compound Degradation; Degradation/Utilization/Assimilation